# Fur regulon

Organism: Pseudoalteromonas tunicata D2
Source: RegPrecise 3
Regulator type: Transcription factor
Regulation mode: repressor (activator)
Size: 40 genes in 20 operons
Method: comparative genomics reconstruction; positions are relative to the first gene's start codon

Regulated operons:
- PTD2_05440. Site: AAATGAGAATATATACTATTC at -75 (score 4.5). Genes: PTD2_05440: Ferrichrome-iron receptor.
- PTD2_01211. Site: AAATGATAACAGTTATCATGC at 4 (score 5.2). Genes: PTD2_01211: TonB-dependent receptor; Outer membrane receptor for ferrienterochelin and colicins.
- CPS_1855-CPS_1856-ATW7_15889. Site: AAATAATAACCATTATCAATT at -162 (score 5.8). Genes: CPS_1855 (PTD2_16666): conserved protein of unknown function; putative membrane-associated protein; CPS_1856 (PTD2_16671): putative exported protein; ATW7_15889 (PTD2_16676): Uncharacterized metal-binding protein.
- fhuE-pepSY. Site: AATTGATAATAATTATCATTT at -66 (score 6.3). Genes: fhuE (PTD2_04291): TonB-dependent siderophore receptor; pepSY (PTD2_04296): putative iron-regulated membrane protein.
- ATW7_00730-ATW7_00735-ATW7_00740. Site: GAATAGTATATATTCTCATTT at -123 (score 4.5). Genes: ATW7_00730 (PTD2_05445): Siderophore biosynthesis L-2,4-diaminobutyrate decarboxylase; ATW7_00735 (PTD2_05450): Siderophore biosynthesis protein, monooxygenase; ATW7_00740 (PTD2_05455): Siderophore related permease.
- PTD2_09069-CPS_0695-PTD2_09079-irpA. Sites: AAATGATATTTATTATCATTA at -85 (score 6); AAATAAGATTTATTATCATTT at -29 (score 5.9). Genes: PTD2_09069: Iron-regulated protein A precursor; CPS_0695 (PTD2_09074): Probable thiol oxidoreductase with 2 cytochrome c heme-binding sites; PTD2_09079: Probable thiol oxidoreductase with 2 cytochrome c heme-binding sites; irpA (PTD2_09084): Iron-regulated protein A precursor.
- PTD2_15697-irpA-fecA. Sites: AAATAAAAATAATACTTATCA at -158 (score 4.8); TAAAAATAATACTTATCATAT at -155 (score 4.6); TAATGAGATTGATTATCATTG at -82 (score 5.5). Genes: PTD2_15697: VCBS; irpA (PTD2_15702): Iron-regulated protein A precursor; fecA (PTD2_15707): TonB-dependent receptor; Outer membrane receptor for ferrienterochelin and colicins.
- ATW7_00890-pepSY-ATW7_00900. Site: AAATGAGAATTACTATCTTTT at -83 (score 5.2). Genes: ATW7_00890 (PTD2_01631): iron uptake protein; pepSY (PTD2_01626): iron-regulated membrane protein; ATW7_00900 (PTD2_01621): iron uptake protein.
- COG4774. Sites: AAATAATAATTATTCGTATAA at -92 (score 5); AACTGATAATTATTATCATTC at -47 (score 5.6). Genes: COG4774 (PTD2_20667): Outer membrane receptor for monomeric catechols, TonB-dependent.
- Patl_2402. Site: AAATAAAAACAATTATCATTA at -23 (score 5.9). Genes: Patl_2402 (PTD2_01521): Ferric aerobactin receptor.
- hmuT-hmuU-hmuV. Site: TAATGAGAAGTATTATCATTT at -76 (score 5.9). Genes: hmuT (PTD2_10203): Hemin ABC transporter, periplasmic component; hmuU (PTD2_10198): Hemin ABC transporter, permease protein; hmuV (PTD2_10193): Hemin ABC transporter, ATP-binding protein.
- PF11449. Site: AAATGATATTGATTATCATTT at -66 (score 6.2). Genes: PF11449 (PTD2_19380): Predicted manganese transporter, 11 TMS.
- PTD2_06379. Site: AAATTAAATTTATTAGCAATT at 6 (score 5.1). Genes: PTD2_06379: TonB-dependent receptor.
- bfr2-bfr1. Site: AAATAACAATAATTGTTATTC at -157 (score 4.9). Genes: bfr2 (PTD2_02826): Bacterioferritin, subunit 2; bfr1 (PTD2_02821): Bacterioferritin subunit 1.
- fbpA-fbpB-fbpC-yfeK. Site: ATTTGATAATAATTCTTATTT at -33 (score 5.6). Genes: fbpA (PTD2_08484): Ferric iron ABC transporter, iron-binding protein; fbpB (PTD2_08489): Ferric iron ABC transporter, permease protein; fbpC (PTD2_08494): Ferric iron ABC transporter, ATP-binding protein; yfeK (PTD2_08499): Predicted iron-dependent peroxidase, Dyp-type family.
- bfd. Site: TATTGAAAATGATTGTCATTT at -64 (score 5.8). Genes: bfd (PTD2_08349): Bacterioferritin-associated ferredoxin.
- PTD2_10208-PTD2_10213. Site: AAATGATAATACTTCTCATTA at -94 (score 5.9). Genes: PTD2_10208: TonB-dependent hemin , ferrichrome receptor; PTD2_10213: Hemin transport protein HmuS.
- PTD2_00731. Site: AAATGATAATTGATATCATTT at -43 (score 6). Genes: PTD2_00731: Iron-regulated outer membrane protein.
- PTD2_00706. Site: AAATGATAACAATTACCATTT at -128 (score 5.9). Genes: PTD2_00706: Vibriobactin receptor precursor.
- PTD2_05935-PTD2_05930. Site: AAATGATAACGATTAACATTA at -2 (score 5.6). Genes: PTD2_05935: Ferrichrome-iron receptor; PTD2_05930: Iron-uptake factor PiuC.

Biological process: Iron homeostasis
Effector: Iron ion, (Fe2+)
Regulator family: FUR
Regulator locus tag: PTD2_19320
Regulog: Fur - Alteromonadales
